Reaction: S-adenosyl-L-homocysteine (MNXM1102167) + S-Methyl benzenecarbothioate (MNXM114703) + H(+) (MNXM1) = thiobenzoate (MNXM113515) + S-adenosyl-L-methionine (MNXM1363767)
Mass and charge balanced.
Compounds:
- S-adenosyl-L-homocysteine (MNXM1102167; chebi:57856), C14H20N6O5S, charge 0, SMILES NC1=NC=NC2=C1N=CN2[C@@H]1O[C@H](CSCC[C@H]([NH3+])C(=O)[O-])[C@@H](O)[C@H]1O
- S-Methyl benzenecarbothioate (MNXM114703; chebi:169501), C8H8OS, charge 0, SMILES CSC(=O)C1=CC=CC=C1
- H(+) (MNXM1; mnx:PROTON), H, charge 1, SMILES [H+]
- thiobenzoate (MNXM113515; metacycM:CPD-14746), C7H6OS, charge 0, SMILES O=C(S)C1=CC=CC=C1
- S-adenosyl-L-methionine (MNXM1363767; chebi:59789), C15H23N6O5S, charge 1, SMILES C[S+](CC[C@H]([NH3+])C(=O)[O-])C[C@H]1O[C@@H](N2C=NC3=C2N=CN=C3N)[C@H](O)[C@@H]1O

The same reaction in each source database:
- MetaCyc: S-adenosyl-L-methionine + thiobenzoate => (S)-methyl thiobenzoate + S-adenosyl-L-homocysteine + H+
- ModelSEED: S-Adenosyl-L-methionine + benzenecarbothioc acid = S-Adenosyl-homocysteine + (S)-methyl thiobenzoate

Names: thiol S-methyltransferase
EC numbers: 2.1.1.9 (thiol S-methyltransferase)
Source identifiers: MetaCyc RXN-13725, ModelSEED rxn45754
MetaNetX MNXR118267
